Reaction: (E)-4-coumaroyl-CoA (MNXM1363816) + H2O (WATER) = (E)-caffeoyl-CoA (MNXM1369521)
Not balanced or not checked.
Compounds:
- (E)-4-coumaroyl-CoA (MNXM1363816; chebi:85008), C30H38N7O18P3S, charge -4, SMILES CC(C)(COP(=O)([O-])OP(=O)([O-])OC[C@H]1O[C@@H](N2C=NC3=C2N=CN=C3N)[C@H](O)[C@@H]1OP(=O)([O-])[O-])[C@@H](O)C(=O)NCCC(=O)NCCSC(=O)/C=C/C1=CC=C(O)C=C1
- H2O (WATER; mnx:WATER), H2O, charge 0, SMILES [H]O[H]
- (E)-caffeoyl-CoA (MNXM1369521; chebi:87136), C30H38N7O19P3S, charge -4, SMILES CC(C)(COP(=O)([O-])OP(=O)([O-])OC[C@H]1O[C@@H](N2C=NC3=C2N=CN=C3N)[C@H](O)[C@@H]1OP(=O)([O-])[O-])[C@@H](O)C(=O)NCCC(=O)NCCSC(=O)/C=C/C1=CC=C(O)C(O)=C1

The same reaction in each source database:
- ModelSEED: H2O + 4-Coumaroyl-CoA = 2 H+ + Caffeoyl-CoA

Names: p-coumaroyl-CoA:caffeoyl-CoA 3-hydroxylase; rxn1485_m; rxn1485_r

Source identifiers: ModelSEED rxn31906, ModelSEED rxn31912
MetaNetX MNXR180070
